nomilin
Homo sapiens, Comparative Toxicogenomics Database, MeSH C059405

Effects on cell and tissue processes:
- [[CYP3A4 protein co-treated with NADP co-treated with Glutathione] results in increased triterpenoid metabolic process] which results in increased metabolism of nomilin, in Cell-Free System (PMID 32633501)
- [NADP results in increased triterpenoid metabolic process] which results in increased metabolism of nomilin, in Microsomes, Liver (PMID 32633501)
